MNXR120546: reaction in the MetaNetX namespace

Reaction: 3-formyl-4-hydroxybenzoate + a reduced two electron carrier = 4-hydroxy-3-(hydroxymethyl)-benzoate + Acceptor
Not balanced or not checked.
EC numbers: 1.1

The same reaction in each source database:
- MetaCyc RXN-16972: 4-hydroxy-3-(hydroxymethyl)-benzoate + an oxidized electron carrier => 3-formyl-4-hydroxybenzoate + a reduced two electron carrier
- ModelSEED rxn46631: Acceptor + 4-hydroxy-3-(hydroxymethyl)-benzoate = Donor-H2 + 3-formyl-4-hydroxybenzoate
